sinigrin
Rattus norvegicus, Comparative Toxicogenomics Database, MeSH C010330

Sinigrin results in increased activity of protein:
- Akr7a3, Gsta5 (PMID 9328168)
